SUPT20H (family with sequence similarity 48, member A)
Signalling relations curated in SPIKE. Organism: Homo sapiens.

Member of: TFTC (complex)
Downstream: SUPT20H activates (+) ATG9A by physical interaction [Webber 2010, PMID 19893488]
Interacts with: MAPK14 (Y2H) [PMID 16751104, 17145710]; ATXN1 (IP) [PMID 16713569]; UBQLN4 (IP) [PMID 16713569]